Pathway: geranylgeranyl diphosphate biosynthesis
Organism: Hevea brasiliensis (Para rubber tree) (Siphonia brasiliensis)

Class: Isoprenoid biosynthesis

Sub-pathway: geranylgeranyl diphosphate from farnesyl diphosphate and isopentenyl diphosphate
Step 1 of 1: Geranylgeranyl pyrophosphate synthase, chloroplastic, gene GGPS, UniProt Q94ID7, EC 2.5.1.-, 2.5.1.1, 2.5.1.29, 2.5.1.10
  isopentenyl diphosphate + dimethylallyl diphosphate = (2E)-geranyl diphosphate + diphosphate [RHEA:22408]
  isopentenyl diphosphate + (2E)-geranyl diphosphate = (2E,6E)-farnesyl diphosphate + diphosphate [RHEA:19361]
  isopentenyl diphosphate + (2E,6E)-farnesyl diphosphate = (2E,6E,10E)-geranylgeranyl diphosphate + diphosphate [RHEA:17653]
  Cofactors: Mg(2+)
  Location: Plastid, chloroplast
  Function: Catalyzes the trans-addition of the three molecules of IPP onto DMAPP to form geranylgeranyl pyrophosphate.
